Pathway: L-threonine degradation via oxydo-reductase pathway
Organism: Chromobacterium violaceum (strain ATCC 12472 / DSM 30191 / JCM 1249 / CCUG 213 / NBRC 12614 / NCIMB 9131 / NCTC 9757 / MK)

Class: Amino-acid degradation

Sub-pathway: glycine from L-threonine
Step 1 of 2: L-threonine 3-dehydrogenase, gene tdh (CV_1651), UniProt Q7NXH5, EC 1.1.1.103
  L-threonine + NAD(+) = (2S)-2-amino-3-oxobutanoate + NADH + H(+) [RHEA:13161]
  Cofactors: Zn(2+)
  Location: Cytoplasm
  Function: Catalyzes the NAD(+)-dependent oxidation of L-threonine to 2-amino-3-ketobutyrate.
  Evidence for the pathway: by sequence model
